MNXR164036: reaction in the MetaNetX namespace

Reaction: a thiocarboxylated-[ubiquitin-related modifier 1] + a 5-(2-methoxy-2-oxoethyl)uridine34 in tRNA + ATP + H2O = a ubiquitin-related modifier 1 + a 5-(2-methoxy-2-oxoethyl)2-thiouridine34 in tRNA + diphosphate + AMP
Not balanced or not checked.
Compounds:
- a thiocarboxylated-[ubiquitin-related modifier 1] (MNXM1089850; metacycM:Thiocarboxylated-URM1), C4H7N2O2S*, charge 0, SMILES [*]NCC(=O)NCC(=O)S
- a 5-(2-methoxy-2-oxoethyl)uridine34 in tRNA (MNXM14837; metacycM:5-2-me-oxy-2-oxo-et-ur-34-tRNA), C12H14N2O14P2*2, charge -2, SMILES [*]OP(=O)([O-])OC[C@H]1O[C@@H](N2C=C(CC(=O)OC)C(=O)NC2=O)[C@H](O)[C@@H]1OP(=O)([O-])O[*]
- ATP (MNXM3; chebi:30616), C10H12N5O13P3, charge -4, SMILES NC1=NC=NC2=C1N=CN2[C@@H]1O[C@H](COP(=O)([O-])OP(=O)([O-])OP(=O)([O-])[O-])[C@@H](O)[C@H]1O
- H2O (WATER; mnx:WATER), H2O, charge 0, SMILES [H]O[H]
- a ubiquitin-related modifier 1 (MNXM1089858; metacycM:URM1), C4H6N2O3*, charge -1, SMILES [*]NCC(=O)NCC(=O)[O-]
- a 5-(2-methoxy-2-oxoethyl)2-thiouridine34 in tRNA (MNXM1100978; metacycM:mcm5s2U-34-tRNA), C12H14N2O13P2S*2, charge -2, SMILES [*]OP(=O)([O-])OC[C@H]1O[C@@H](N2C=C(CC(=O)OC)C(=O)NC2=S)[C@H](O)[C@@H]1OP(=O)([O-])O[*]
- diphosphate (MNXM11; chebi:33019), HO7P2, charge -3, SMILES [H]OP(=O)([O-])OP(=O)([O-])[O-]
- AMP (MNXM728294; chebi:456215), C10H12N5O7P, charge -2, SMILES NC1=NC=NC2=C1N=CN2[C@@H]1O[C@H](COP(=O)([O-])[O-])[C@@H](O)[C@H]1O
EC numbers: 2.8.1

The same reaction in each source database:
- MetaCyc RXN-18699: a 5-(2-methoxy-2-oxoethyl)uridine34 in tRNA + a thiocarboxylated-[ubiquitin-related modifier 1] + ATP + H2O => a 5-(2-methoxy-2-oxoethyl)2-thiouridine34 in tRNA + a ubiquitin-related modifier 1 + AMP + diphosphate + 2 H+
